Equation: phenylsuccinate + succinyl-CoA = 3-phenylsuccinyl-CoA + succinate
Left side:
- phenylsuccinate [phenylsuccinate(2−)]: CHEBI:188356; formula C10H8O4, charge -2; SMILES O=C([O-])CC(C(=O)[O-])c1ccccc1
- succinyl-CoA [succinyl-CoA(5−)]: CHEBI:57292; formula C25H35N7O19P3S, charge -5; SMILES CC(C)(COP(=O)([O-])OP(=O)([O-])OC[C@H]1O[C@@H](n2cnc3c(N)ncnc32)[C@H](O)[C@@H]1OP(=O)([O-])[O-])[C@@H](O)C(=O)NCCC(=O)NCCSC(=O)CCC(=O)[O-]
Right side:
- 3-phenylsuccinyl-CoA [3-phenylsuccinyl-CoA(5−)]: CHEBI:188355; formula C31H39N7O19P3S, charge -5; SMILES CC(C)(COP(=O)([O-])OP(=O)([O-])OC[C@H]1O[C@@H](n2cnc3c(N)ncnc32)[C@H](O)[C@@H]1OP(=O)([O-])[O-])[C@@H](O)C(=O)NCCC(=O)NCCSC(=O)CC(C(=O)[O-])c1ccccc1
- succinate [succinate(2−)]: CHEBI:30031; formula C4H4O4, charge -2; SMILES O=C([O-])CCC(=O)[O-]
Reaction SMILES (left to right): O=C([O-])CC(C(=O)[O-])C1=CC=CC=C1.CC(C)(COP(=O)([O-])OP(=O)([O-])OC[C@H]1O[C@@H](N2C=NC3=C2N=CN=C3N)[C@H](O)[C@@H]1OP(=O)([O-])[O-])[C@@H](O)C(=O)NCCC(=O)NCCSC(=O)CCC(=O)[O-]>>CC(C)(COP(=O)([O-])OP(=O)([O-])OC[C@H]1O[C@@H](N2C=NC3=C2N=CN=C3N)[C@H](O)[C@@H]1OP(=O)([O-])[O-])[C@@H](O)C(=O)NCCC(=O)NCCSC(=O)CC(C(=O)[O-])C1=CC=CC=C1.O=C([O-])CCC(=O)[O-]
Status: approved, chemically balanced.

Enzymes curated in Swiss-Prot (1 proteins, 1 organisms):
- Aromatoleum aromaticum (strain DSM 19018 / LMG 30748 / EbN1) (Azoarcus sp. (strain EbN1)): iaaL (Q5P5Z3; experimental; PMID:27102732)

Literature: PMID:27102732

Enzyme classification: EC 2.8.3.28, phenylsuccinyl-CoA transferase
Cross-references: MetaCyc RXN-22822
Rhea entry RHEA:69739.
